Organism: Homo sapiens

Regulation collected from pathway and interaction resources:
1. CDK5 (Cyclin-dependent kinase 5) activates (majority of sources) or inhibits [this gene product] [Lit-BM-17, PhosphoSite, REACH, SIGNOR, SignaLink3, iPTMnet; PMID 12832520, 22220831, 28580371, 32714146, 23331499]
2. CDK5R1 (Cyclin-dependent kinase 5 activator 1) activates (majority of sources) or inhibits [this gene product] [HPRD, RLIMS-P, SignaLink3, Wang; PMID 12832520, 22220831, 23331499]
3. AR (Androgen receptor) regulates transcription of [this gene product] [HTRIdb; PMID 20610535]
4. EGR1 (Early growth response protein 1) induces transcription of [this gene product] [JASPAR, PAZAR, TRRUST, DoRothEA confidence A; PMID 15289351]
5. Phosphorylation at Ser1450 by CDK5 [PhosphoSite, REACH, SIGNOR; PMID 22220831, 28580371, 32714146]
6. Binding partners, no direction known: MYO6 [HINT, Lit-BM-17; PMID 18029400, 18429820, 19855435]; PPP1CC [HINT, IntAct, Lit-BM-17; PMID 21382349, 23080069, 24366813, 26496610, 28065597, 28330616, 33961781, 26186194]

Intercellular roles and location: intracellular, receptor, transmembrane, transmembrane predicted
SignaLink pathways: Receptor tyrosine kinase

Target: LMTK2
Identifier: Q8IWU2
Protein name: Serine/threonine-protein kinase LMTK2